Reaction: dolichyl-beta-D-mannosyl-phosphate:protein-serine O-D-mannosyltransferase
KEGG reaction R04072

## Equation
Dolichyl phosphate D-mannose + [Protein]-L-serine <=> Dolichyl phosphate + 3-O-(alpha-D-Mannosyl)-L-serinyl-[protein]

## Compounds
Dolichyl phosphate (C00110, C20H37O4P(C5H8)n)
[Protein]-L-serine (C02189, C4H6N2O3R2)
3-O-(alpha-D-Mannosyl)-L-serinyl-[protein] (C02863, C10H16N2O8R2)
Dolichyl phosphate D-mannose (C03862, C26H47O9P(C5H8)n)

## Substrate-product pairs
Dolichyl phosphate / Dolichyl phosphate D-mannose (RC00005)
[Protein]-L-serine / 3-O-(alpha-D-Mannosyl)-L-serinyl-[protein] (RC00059)

## Enzymes
dolichyl-phosphate-mannose---protein mannosyltransferase (EC 2.4.1.109)

## Orthologs
dolichyl-phosphate-mannose-protein mannosyltransferase (POMT, pmt, K00728): human POMT1, POMT2; budding yeast PMT2, PMT5, PMT1, PMT7, PMT6, PMT4, PMT3

## Comment
Same as: R07620

## Cross-references
RHEA: 17380
